RHEA:13353: CDP-ribitol ribitolphosphotransferase

Enzyme classification: EC 2.7.8.14, CDP-ribitol ribitolphosphotransferase
Equation: 4-O-[di(2R)-glycerylphospho]-N-acetyl-beta-D-mannosaminyl-(1->4)-N-acetyl-alpha-D-glucosaminyl di-trans,octa-cis-undecaprenyl diphosphate + n CDP-L-ribitol = 4-O-[(D-ribitylphospho)(n)-di{(2R)-glycerylphospho}]-N-acetyl-beta-D-mannosaminyl-(1->4)-N-acetyl-alpha-D-glucosaminyl di-trans,octa-cis-undecaprenyl diphosphate + n CMP + n H(+)
Participants:
- 4-O-[di(2R)-glycerylphospho]-N-acetyl-beta-D-mannosaminyl-(1->4)-N-acetyl-alpha-D-glucosaminyl di-trans,octa-cis-undecaprenyl diphosphate [4-O-[di(2R)-1-glycerylphosphonato]-N-acetyl-β-D-mannosaminyl-(1→4)-N-acetyl-α-D-glucosaminyl undecaprenyl diphosphate(4−)]: CHEBI:133867; formula C77H128N2O27P4, charge -4; SMILES CC(=O)N[C@@H]1[C@H](O[C@H]2[C@H](O)[C@@H](NC(C)=O)[C@@H](OP(=O)([O-])OP(=O)([O-])OC/C=C(/C)CC/C=C(/C)CC/C=C(/C)CC/C=C(/C)CC/C=C(/C)CC/C=C(/C)CC/C=C(/C)CC/C=C(/C)CC/C=C(\C)CC/C=C(\C)CCC=C(C)C)O[C@@H]2CO)O[C@H](CO)[C@@H](OP(=O)([O-])OC[C@H](O)COP(=O)([O-])OC[C@H](O)CO)[C@@H]1O
- n x CDP-L-ribitol [CDP-ribitol(2−)]: CHEBI:57608; formula C14H23N3O15P2, charge -2; SMILES Nc1ccn([C@@H]2O[C@H](COP(=O)([O-])OP(=O)([O-])OC[C@@H](O)[C@@H](O)[C@@H](O)CO)[C@@H](O)[C@H]2O)c(=O)n1
- 4-O-[(D-ribitylphospho)(n)-di{(2R)-glycerylphospho}]-N-acetyl-beta-D-mannosaminyl-(1->4)-N-acetyl-alpha-D-glucosaminyl di-trans,octa-cis-undecaprenyl diphosphate: POLYMER:12840; formula C77H128N2O27P4(C5H10O7P)n, charge (-4)(-1)n; polymer of CHEBI:133896
- n x CMP [cytidine 5'-monophosphate(2−)]: CHEBI:60377; formula C9H12N3O8P, charge -2; SMILES Nc1ccn([C@@H]2O[C@H](COP(=O)([O-])[O-])[C@@H](O)[C@H]2O)c(=O)n1
- n x H(+) [hydron]: CHEBI:15378; formula H, charge 1; SMILES [H+]
Status: approved, chemically balanced.
Gene Ontology function: GO:0047356 CDP-ribitol ribitolphosphotransferase activity
Cross-references: MetaCyc RXN-18008; KEGG R11621

Enzymes curated in Swiss-Prot (2 proteins, 1 organisms):
- Staphylococcus aureus (strain NCTC 8325 / PS 47): tarL, Teichoic acid ribitol-phosphate polymerase TarL (Q2G1B8; experimental; PMID:18215769, PMID:18556787, PMID:21035733); tarK, Teichoic acid ribitol-phosphate polymerase TarK (Q2G1C2; experimental; PMID:18556787, PMID:21035733)

Literature: PMID:21035733, PMID:18556787, PMID:18215769
